Ortholog: type III secretion system export apparatus switch protein
KEGG ortholog K22510
Symbol: spaS
